2-Succinyl-5-enolpyruvyl-6-hydroxy-3-cyclohexene-1-carboxylate (cpd16335) in ModelSEED biochemistry

formula C14H13O9, charge -3, mass 325.0; SMILES C=C(O[C@H]1C=C[C@H](C(=O)CCC(=O)[O-])[C@@H](C(=O)[O-])[C@@H]1O)C(=O)[O-]; InChIKey XYCATPIYKOARSZ-OAIFWDMCSA-K

Synonyms: (1R,2S,5S,6S)-2-(3-carboxylatopropanoyl)-5-[(1-carboxylatoethenyl)oxy]-6-hydroxycyclohex-3-ene-1-carboxylate; (1R,2S,5S,6S)-2-(3-carboxylatopropanoyl)-5-[(1-carboxylatovinyl)oxy]-6-hydroxycyclohex-3-ene-1-carboxylate; 2-succinyl-5-enolpyruvoyl-6-hydroxy-3-cyclohexene-1-carboxylate; 5-Enolpyruvoyl-6-hydroxy-2-succinylcyclohex-3-ene-1-carboxylate; 5-enolpyruvoyl-6-hydroxy-2-succinyl-cyclohex-3-ene-1-carboxylate; SEPHCHC

KEGG C16519; MetaCyc CPD-9924; ChEBI 58818; BiGG 2sephchc

Formed in:
- 2-Oxoglutarate + H+ + Isochorismate <=> CO2 + 2-Succinyl-5-enolpyruvyl-6-hydroxy-3-cyclohexene-1-carboxylate (rxn11702, EC 2.2.1.9)
Consumed in:
- 2-Succinyl-5-enolpyruvyl-6-hydroxy-3-cyclohexene-1-carboxylate => Pyruvate + SHCHC (rxn11703, EC 4.2.99.20)